isomalathion
Homo sapiens, Comparative Toxicogenomics Database, MeSH C018326

Isomalathion results in increased expression of mRNA:
- CYP2B6, HMOX1 (PMID 24333466)

Isomalathion metabolite results in decreased activity of protein:
- BCHE (PMID 17698511)

Isomalathion results in increased activity of protein:
- CASP3 (PMID 24333466)

Isomalathion results in decreased expression of mRNA:
- CYP1A2 (PMID 24333466)

Interactions in context:
- Malathion promotes the reaction [isomalathion results in increased expression of CYP2B6 mRNA] (PMID 24333466)
- [Malathion co-treated with isomalathion] results in increased expression of CYP3A4 mRNA (PMID 24333466)

Effects on cell and tissue processes:
- isomalathion results in decreased cell population proliferation, in Liver, Cell Line (PMID 24333466)
- Malathion inhibits the reaction [isomalathion results in decreased cell population proliferation], in Liver, Cell Line (PMID 24333466)
